Possible Homo sapiens genes, matched automatically to the figure's text: MICE, MYD88, TNF, IFNG, MERTK

Caption: Myeloid-specific knockout SHP2 mediates the PI3K/PLCγ signaling pathway, affects the expression of inflammatory factors and the level of phagocytic activity, thereby promoting the phagocytic activity of macrophages and reducing the content of inflammatory factors, thereby protecting early myocardial infarction injury.
Paper: Myeloid-specific knockout of SHP2 regulates PI3K/PLCγ signaling pathway to protect against early myocardial infarction injury. Menglin Sha, et al. Aging (Albany NY). 2023 Sep 30;15(18):NA. PMC10564428, F8
Pathway figure: Myeloid-specific knockout of SHP2 regulates PI3K/PLCG signaling pathway to protect against early myocardial infarction injury
